Pathway: L-methionine biosynthesis via de novo pathway
Organism: Clostridium botulinum (strain Alaska E43 / Type E3)

Class: Amino-acid biosynthesis

Sub-pathway: O-acetyl-L-homoserine from L-homoserine
Step 1 of 1: Homoserine O-acetyltransferase, gene metAA (CLH_2655), UniProt B2UXD0, EC 2.3.1.31
  L-homoserine + acetyl-CoA = O-acetyl-L-homoserine + CoA [RHEA:13701]
  Location: Cytoplasm
  Evidence for the pathway: by sequence model
